The O-antigen Polymerase, WzyE (WzyE) Family (TC 9.B.128)
=========================================================

Transporter Classification Database family. Class 9: Incompletely Characterized Transport Systems; subclass 9.B: Putative transport proteins. Superfamily: O-Antigen Polymerase (OAPol) Superfamily. 4 transport systems.

9.B.128.1.1  WzyE O-antigen polymerase (Marolda et al., 2006).
  Example: WzyE of E. coli (B614D1) [Bacteria]
  Protein: wzyE (B6I4D1) - Probable ECA polymerase - Escherichia coli (strain SE11) - 13 TMS - Cell membrane / Multi-pass membrane protein
  PMIDs: 18931093
  Pfam: PF06899

9.B.128.2.1  Hypothetical protein Aazo_4920 (481aas; 12 putative TMSs)
  Example: Aazo_4920 of Nostoc azollae (D7DZ35) [Bacteria]
  Protein: D7DZ35 - Putative uncharacterized protein - Nostoc azollae (strain 0708) - 12 TMS

9.B.128.2.2  Uncharacterized protein of 506 aas and 12 TMSs.
  Example: UP of Sphingobacteriales bacterium 44-61 (bioreactor metagenome)
  Protein: OJV97403.1 - hypothetical protein BGO52_08920 - Sphingobacteriales bacterium 44-61 - 12 TMS

9.B.128.3.1  O-antigen polymerase, Rfc. May link the O-antigen tetrasaccharide units into long chains, giving rise to typical smooth LPS This LPS is essential for M1 macrophage polarization (Luo et al. 2016).
  Example: O-antigen polymerase of Salmonella typhi (P0A236) [Bacteria]
  Protein: rfc (P0A236) - O-antigen polymerase - Salmonella typhi - 13 TMS - Cell inner membrane / Multi-pass membrane protein
  PMIDs: 11677608, 12644504